yybP-ykoY regulon
Clostridium nexile DSM 1787, RegPrecise 3

Regulator family: RF00080
Regulog: yybP-ykoY - Clostridiaceae
Regulator type: RNA regulatory element
Size: 2 genes in 2 operons
Method: comparative genomics reconstruction; positions are relative to the first gene's start codon

Regulated operons:
- COG1971. Element: TTCAGAGACGATAAG... at -140 (score 52.3). Genes: COG1971 (CLONEX_00436): Putative membrane protein, COG1971.
- atcL. Element: TTTTATAGATAAAAG... at -203 (score 55.6). Genes: atcL (CLONEX_03625): Calcium-transporting ATPase (EC 3.6.3.8).
